HHV1-US11 inhibition of autophagy via TRIM23-TBK1 (Human-Herpesvirus)
Organism: Homo sapiens, Human alphaherpesvirus 1 strain 17
Type: Gene Ontology causal activity model
Gene products: SQSTM1, TBK1, TRIM23, US11

Activities:
1. molecular sequestering activity, enabled by US11 [PMID 31189704]
   input: TRIM23 [PMID 31189704]
   occurs in: host cell cytoplasm [PMID 31189704]
   part of: symbiont-mediated suppression of host autophagy [PMID 31189704]
   directly negatively regulates (-) step 2 (TRIM23 ubiquitin protein ligase activity) [PMID 31189704]

2. ubiquitin protein ligase activity, enabled by TRIM23 [PMID 28871090]
   input: TRIM23 [PMID 28871090]
   occurs in: cytoplasm [PMID 28871090]
   part of: positive regulation of autophagy [PMID 28871090]
   directly positively regulates (+) step 3 (TBK1 protein serine/threonine kinase activity) [PMID 28871090]

3. protein serine/threonine kinase activity, enabled by TBK1 [PMID 22921120]
   input: SQSTM1 [PMID 22921120]
   occurs in: cytoplasm [PMID 21813773]
   part of: positive regulation of autophagy [PMID 28871090]
   directly positively regulates (+) step 4 (SQSTM1 signaling receptor activity) [PMID 14703513]

4. signaling receptor activity, enabled by SQSTM1 [PMID 28871090]
   occurs in: cytoplasm [PMID 20168092]
   part of: positive regulation of autophagy [PMID 28871090]